Reaction: H2O + Methyl 6-phospho-alpha-D-glucoside <-> alpha-D-Glucose 6-phosphate + Methanol (SABIO-RK)

Bacillus subtilis: maltose-6'-phosphate glucosidase (EC 3.2.1.122), glvA (P54716). Source: Mechanism of GlvA from Bacillus subtilis: a detailed kinetic analysis of a 6-phospho-alpha-glucosidase from glycoside hydrolase family 4 (PMID 17676871).
  - Methyl 6-phospho-alpha-D-glucoside + H2O => Methanol + alpha-D-Glucose 6-phosphate; cofactor Mn2+, NAD+; rate law Michaelis-Menten; pH 7.5, 37 °C; kcat/Km(Methyl 6-phospho-alpha-D-glucoside) 690 M^-1 s^-1, concentration(Methyl 6-phospho-alpha-D-glucoside) 0.0001 to 0.0017 M, kcat 0.42 s^-1, concentration(Mn2+) 0.001 M, concentration(unknown compound) 0.0065 mg/ml, Km(Methyl 6-phospho-alpha-D-glucoside) 0.00061 M, concentration(NAD+) 0.0001 M
  - H2O + Methyl 6-phospho-alpha-D-glucoside => Methanol + alpha-D-Glucose 6-phosphate; cofactor NAD+, Mn2+; rate law Michaelis-Menten; pH 8.4, 37 °C; concentration(unknown compound) 0.0033 mg/ml, kcat/Km(Methyl 6-phospho-alpha-D-glucoside) 2200 M^-1 s^-1, concentration(Mn2+) 0.001 M, concentration(Methyl 6-phospho-alpha-D-glucoside) 0.0001 to 0.0017 M, kcat 1.1 s^-1, Km(Methyl 6-phospho-alpha-D-glucoside) 0.0005 M, concentration(NAD+) 0.0001 M